MNXR114816: Fe-coproporphyrin III:hydrogen peroxide oxidoreductase (decarboxylating)

Reaction: 2 CO2 (MNXM13) + heme b (MNXM249) + 4 H2O (WATER) = 2 H(+) (MNXM1) + Fe-coproporphyrin III (MNXM53152) + 2 H2O2 (MNXM732620)
Mass and charge balanced.
Compounds:
- CO2 (MNXM13; chebi:16526), CO2, charge 0, SMILES O=C=O
- heme b (MNXM249; chebi:60344), C34H30FeN4O4, charge -2, SMILES C=CC1=C(C)C2=CC3=C(C=C)C(C)=C4C=C5C(C)=C(CCC(=O)[O-])C6=[N+]5[Fe-2]5(N7C(=CC1=[N+]25)C(C)=C(CCC(=O)[O-])C7=C6)N43
- H2O (WATER; mnx:WATER), H2O, charge 0, SMILES [H]O[H]
- H(+) (MNXM1; mnx:PROTON), H, charge 1, SMILES [H+]
- Fe-coproporphyrin III (MNXM53152; chebi:68438), C36H32FeN4O8, charge -4, SMILES CC1=C(CCC(=O)[O-])C2=CC3=[N+]4C(=CC5=C(C)C(CCC(=O)[O-])=C6C=C7C(C)=C(CCC(=O)[O-])C8=[N+]7[Fe-2]4(N2C1=C8)N56)C(C)=C3CCC(=O)[O-]
- H2O2 (MNXM732620; chebi:16240), H2O2, charge 0, SMILES [H]OO[H]
EC numbers: 1.3.98.5 (hydrogen peroxide-dependent heme synthase)

The same reaction in each source database:
- KEGG R11522 (Fe-coproporphyrin III:hydrogen peroxide oxidoreductase (decarboxylating)): Fe-coproporphyrin III + 2 Hydrogen peroxide <=> Heme + 2 CO2 + 4 H2O
- MetaCyc RXN-17519: Fe-coproporphyrin III + 2 hydrogen peroxide + 2 H+ => protoheme + 2 CO2 + 4 H2O
- Rhea 56516: Fe-coproporphyrin III + 2 H2O2 + 2 H(+) = heme b + 2 CO2 + 4 H2O
